Rraga (MGI:MGI:1915691)
GO-CAM causal activity model. Organism: Mus musculus.

Annotated activities:
- Rraga has GTP binding [sequence orthology: GO_REF:0000008]
- Rraga acts causally upstream of or within regulation of cytolysis [sequence orthology: GO_REF:0000008]
Other statements:
- Rraga (located in cytoplasm) [sequence orthology: GO_REF:0000008]